Olfr309 (MGI:MGI:3030143)
GO-CAM causal activity model. Organism: Mus musculus.

Annotated activities:
- Or13g1 acts causally upstream of or within sensory perception of smell [PMID 14611657]
- Or13g1 acts causally upstream of or within G protein-coupled receptor signaling pathway [PMID 14611657]
- Or13g1 has olfactory receptor activity [PMID 14611657]
Other statements:
- Or13g1 (located in membrane) [PMID 14611657]